EC 2.7.1.82: ethanolamine kinase

Class: Transferases (EC 2.-.-.-) > Transferring phosphorus-containing groups (EC 2.7.-.-) > Phosphotransferases with an alcohol group as acceptor (EC 2.7.1.-)
Reaction catalysed:
- ethanolamine + ATP = phosphoethanolamine + ADP + H(+)
Rhea reactions: ethanolamine + ATP = phosphoethanolamine + ADP + H(+) (RHEA:13069)
Cofactors recorded on its proteins: Mg(2+) (1)
Pathways recorded on its proteins:
- Phospholipid metabolism; phosphatidylethanolamine biosynthesis; phosphatidylethanolamine from ethanolamine (18)
- Phospholipid metabolism; phosphatidylcholine biosynthesis; phosphocholine from choline (4)

Swiss-Prot proteins (18 in 9 organisms):
- Arabidopsis thaliana (Mouse-ear cress): EMB1187 (O81024)
- Caenorhabditis elegans: cka-2 (Q22942)
- Dictyostelium discoideum (Social amoeba): etnkA (Q869T9), etnkB (Q554D8)
- Drosophila melanogaster (Fruit fly): eas (P54352)
- Homo sapiens (Human): CHKA (P35790), CHKB (Q9Y259), ETNK1 (Q9HBU6), ETNK2 (Q9NVF9)
- Mus musculus (Mouse): Chka (O54804), Chkb (O55229), Etnk1 (Q9D4V0), Etnk2 (A7MCT6)
- Nematostella vectensis (Starlet sea anemone): etnk (A7SK27)
- Rattus norvegicus (Rat): Chka (Q01134), Chkb (O54783), Etnk2 (D3ZRW8)
- Saccharomyces cerevisiae (strain ATCC 204508 / S288c) (Baker's yeast): EKI1 (Q03764)
